N4-(Acetyl-beta-D-glucosaminyl)asparagine (cpd02763) in ModelSEED biochemistry

formula C12H21N3O8, charge 0, mass 335.0; SMILES CC(=O)N[C@@H]1[C@@H](O)[C@H](O)[C@@H](CO)O[C@H]1NC(=O)C[C@H]([NH3+])C(=O)[O-]; InChIKey YTTRPBWEMMPYSW-HRRFRDKFSA-N

Synonyms: 1-beta-Aspartyl-N-acetyl-D-glucosaminylamine; 1-beta-aspartyl-N-acetyl-D-glucosaminylamine; 2-acetamido-N-[(3S)-3-azaniumyl-3-carboxylatopropanoyl]-2-deoxy-beta-D-glucopyranosylamine; N(4)-(beta-N-acetyl-D-glucosaminyl)-L-asparagine; N4-(beta-N-Acetyl-D-glucosaminyl)-L-asparagine; N4-(beta-N-acetyl-D-glucosaminyl)-L-asparagine

KEGG C04540; MetaCyc ACETYL-ETCETERA-L-ASPARAGINE; ChEBI 58080

Consumed in:
- H2O + N4-(Acetyl-beta-D-glucosaminyl)asparagine <=> N-Acetyl-D-glucosamine + L-Asparagine (rxn00936, EC 3.2.2.11)
- H2O + N4-(Acetyl-beta-D-glucosaminyl)asparagine => L-Aspartate + H+ + N-Acetyl-beta-D-glucosaminylamine (rxn02452, EC 3.5.1.26)
- H2O + N4-(Acetyl-beta-D-glucosaminyl)asparagine <=> L-Asparagine + N-Acetyl-beta-D-glucosamine (rxn15163, EC 3.2.2.11)